Theophylline
Ovis aries, Comparative Toxicogenomics Database, MeSH D013806

Effects on cell and tissue processes:
- Theophylline inhibits the reaction [Adenosine results in increased vasodilation], in Blood Vessels (PMID 9124456)
